3-dehydroshikimate dehydratase
KEGG ortholog K26400
Symbol: quiC1, QA-4
EC: 4.2.1.118

Reactions catalysed:
  3-Dehydroshikimate <=> 3,4-Dihydroxybenzoate + H2O (R01627)

Pathways:
  Phenylalanine, tyrosine and tryptophan biosynthesis (map00400)
  Metabolic pathways (map01100)
  Biosynthesis of secondary metabolites (map01110)

Functional classification:
  Enzymes > 4. Lyases > 4.2  Carbon-oxygen lyases > 4.2.1  Hydro-lyases > 4.2.1.118  3-dehydroshikimate dehydratase

Genes in model organisms:
  Pseudomonas aeruginosa PAO1: PA0242

Cross-references:
  COG: COG1082
  GO: 0046565

References:
  Peek J et al. Structurally diverse dehydroshikimate dehydratase variants participate in microbial quinate catabolism. Mol Microbiol 103:39-54 (2017) doi:10.1111/mmi.13542
  Stroman P et al. Purification and characterization of 3-dehydroshikimate dehydratase, an enzyme in the inducible quinic acid catabolic pathway of Neurospora crassa. J Biol Chem 253:4593-8 (1978) PMID:149131
